L-valine biosynthesis in Alkaliphilus metalliredigens (strain QYMF)

Class: Amino-acid biosynthesis

Sub-pathway: L-valine from pyruvate
Step 2 of 4: Ketol-acid reductoisomerase (NADP(+)), gene ilvC (Amet_3402), UniProt A6TTL2, EC 1.1.1.86
  (2R)-2,3-dihydroxy-3-methylbutanoate + NADP(+) = (2S)-2-acetolactate + NADPH + H(+) [RHEA:22068]
  (2R,3R)-2,3-dihydroxy-3-methylpentanoate + NADP(+) = (S)-2-ethyl-2-hydroxy-3-oxobutanoate + NADPH + H(+) [RHEA:13493]
  Cofactors: Mg(2+)
  Evidence for the pathway: by sequence model
